Pathway figure: Proposed model for the roles of Wnt/Beta-catenin signaling regulated by quercetin in protection of BBB breakdown
Paper: Quercetin improves blood-brain barrier dysfunction in rats with cerebral ischemia reperfusion via Wnt signaling pathway. Zhao Jin, et al. Am J Transl Res. 2019;11(8):4683-4695. PMC6731416, F9
Candidate Homo sapiens genes, from OCR of the figure and alias matching: GSK3B, CTNNB1, LEF1

Caption: Proposed model for the roles of Wnt/β-catenin signaling regulated by quercetin in protection of BBB breakdown. In ischemic stroke, quercetin preteatment activates the canonical Wnt/β-catenin signaling. Quercetin increased the expression of β-catenin. Improved interaction of nuclear β-catenin then leads to the downregulation of GSK-3β and upregulation of Axin. Then LEF1, which is a downstream target gene of β-catenin, was upregulated resulting in alleviation of BBB breakdown and, concomitantly, MMP-9 was downregulated resulting in tight-junction opening inhibition, which also leads to the alleviation of BBB dysfunction.
